NMNH (cpd27656) in ModelSEED biochemistry

formula C11H15N2O8P, charge -2, mass 336.0; SMILES NC(=O)C1=CN([C@@H]2O[C@H](COP(=O)([O-])[O-])[C@@H](O)[C@H]2O)C=CC1; InChIKey XQHMUSRSLNRVGA-TURQNECASA-L

Synonyms: nicotinamide mononucleotide (reduced); reduced beta-nicotinamide D-ribonucleotide

MetaCyc NMNH; ChEBI 90832

Formed in:
- H2O + NADH => AMP + 2 H+ + NMNH (rxn26081, EC 3.6.1.22, 3.6.1.9)
- H2O + NADPH => Adenosine 3-5-bisphosphate + 2 H+ + NMNH (rxn54936)